mecarbam
Mus musculus, Comparative Toxicogenomics Database, MeSH C054137

Interactions in context:
- mecarbam binds to and results in increased activity of NR1I2 protein (PMID 21115097)
